Pathway figure: DAMPs in immune response
Paper: DAMP signaling networks: from receptors to diverse pathophysiological functions. Ruochan Chen, et al. J Adv Res. 2026 May;83(NA). PMC13131529, F9
Candidate Homo sapiens genes, from OCR of the figure and alias matching: CXCL12, HMGB1, AN, AGER

Caption: DAMPs in immune response. DAMPs exhibit a dual nature, capable of eliciting both immunostimulatory and immunosuppressive effects in response to pathogens or tumors. In the context of pathogen encounter, HMGB1 may enhance B cell migration and IgA production in the gut, strengthening intestinal defenses. Conversely, extracellular HMGB1 binding to AGER on macrophages triggers dynamin-dependent endocytosis, leading to cathepsin B activation and inflammasome-induced pyroptosis, which impairs the macrophages’ bacterial clearance capabilities. In the context of tumorigenesis, HMGB1 contributes to the establishment of an inflammatory microenvironment conducive to cancer progression. This environment supports the metabolic demands of tumor cells, facilitates invasion and metastasis, and undermines anti-tumor immune responses. Furthermore, HMGB1 engages with AGER or TLRs to activate myeloid-derived suppressor cells (MDSCs), Tregs, M2-type macrophages, and regulatory B cells. This activation triggers the NF-κB signaling pathway or autophagy, leading to the release of immunosuppressive molecules including PD-L1, IL-10, TGF-β, and IL-35. The dual functionality of DAMPs, particularly HMGB1, plays a pivotal role in orchestrating the intricate balance between sterile inflammation, pathogen-induced infections, and tumor surveillance. Their ability to switch between immunostimulatory and immunosuppressive modes underscores their complexity and the need for further investigation to harness their potential in therapeutic intervention
